(2E,6E)-farnesyl-diphosphate diphosphate-lyase (cyclizing, selina-4(15),7(11)-diene-forming)
KEGG reaction R11846

## Equation
trans,trans-Farnesyl diphosphate <=> Selina-4(15),7(11)-diene + Diphosphate

## Compounds
* Diphosphate (C00013, H4P2O7)
* trans,trans-Farnesyl diphosphate (C00448, C15H28O7P2)
* Selina-4(15),7(11)-diene (C21707)

## Enzymes
* selina-4(15),7(11)-diene synthase (EC 4.2.3.181)

## Cross-references
* RHEA: 54115
